alpha-L-FucNAm-(1->3)-alpha-D-GlcNAc-PP-undecaprenol (cpd47232) in ModelSEED biochemistry

formula C71H118N3O15P2, charge -1, mass 1315.672; SMILES CC(=[NH2+])N[C@@H]1[C@H](O[C@H]2[C@H](O)[C@@H](CO)O[C@H](OP(=O)([O-])OP(=O)([O-])OC/C=C(/C)CC/C=C(/C)CC/C=C(/C)CC/C=C(/C)CC/C=C(/C)CC/C=C(/C)CC/C=C(/C)CC/C=C(/C)CC/C=C(\C)CC/C=C(\C)CCC=C(C)C)[C@@H]2NC(C)=O)O[C@@H](C)[C@@H](O)[C@H]1O; InChIKey XOZRSUYIPZHILC-HUXRSDHRSA-M

Synonyms: 2,6-dideoxy-2-acetamidino-alpha-L-galactosyl-(1->3)-N-acetyl-alpha-D-glucosaminyl-diphospho-ditrans,octacis-undecaprenol

MetaCyc CPD-23810

Formed in:
- Undecaprenyl diphospho N-acetyl-glucosamine + UDP-2,6-dideoxy-2-acetamidino-beta-L-galactose <=> UDP + H+ + alpha-L-FucNAm-(1->3)-alpha-D-GlcNAc-PP-undecaprenol (rxn60247)
Consumed in:
- UDP-D-galactopyranose + alpha-L-FucNAm-(1->3)-alpha-D-GlcNAc-PP-undecaprenol <=> UDP + H+ + alpha-D-Gal-(1->3)-alpha-L-FucNAm-(1->3)-alpha-D-GlcNAc-PP-undecaprenol (rxn59043)
- CMP-beta-7-acetamido-3,5,7,9-tetradeoxy-5[(R)-3-hydroxybutanoylamino]-L-glycero-D-galacto-non-2-ulosonate + alpha-L-FucNAm-(1->3)-alpha-D-GlcNAc-PP-undecaprenol <=> CMP + H+ + alpha-8eLeg5RHb7Ac-(2->3)-alpha-L-FucNAm-(1->3)-alpha-D-GlcNAc-PP-undecaprenol (rxn59784)
- CMP-N-acetylneuraminate + alpha-L-FucNAm-(1->3)-alpha-D-GlcNAc-PP-undecaprenol <=> CMP + H+ + alpha-Neu5Ac-(2->3)-alpha-L-FucNAm-(1->3)-alpha-D-GlcNAc-PP-undecaprenol (rxn60090)